Organism: Homo sapiens
Source: DisGeNet, disease

Members (4):
1. ITGB4, LAMA3, LAMB3, LAMC2

Category: Herlitz Disease